hsa-miR-519b-3p
Homo sapiens, DIANA-TarBase

Experimentally supported targets (43):
- AIDA (axin interactor, dorsalization associated)
- AP2S1 (adaptor related protein complex 2 subunit sigma 1)
- APC (APC regulator of Wnt signaling pathway)
- ARCN1 (archain 1 coat protein complex I subunit delta)
- ARL1 (ARF like GTPase 1)
- ARX (aristaless related homeobox)
- CACUL1 (CDK2 associated cullin domain 1)
- CBX7 (chromobox 7)
- CLIP4 (CAP-Gly domain containing linker protein family member 4)
- CSNK1A1 (casein kinase 1 alpha 1)
- DNAJA1 (DnaJ heat shock protein family (Hsp40) member A1)
- DYNC1H1 (dynein cytoplasmic 1 heavy chain 1)
- ENPP5 (ectonucleotide pyrophosphatase/phosphodiesterase family member 5)
- FARP2 (FERM, ARH/RhoGEF and pleckstrin domain protein 2)
- FEM1C (fem-1 homolog C)
- HIRA (histone cell cycle regulator)
- HSPA8 (heat shock protein family A (Hsp70) member 8)
- KDM5B (lysine demethylase 5B)
- KDM6B (lysine demethylase 6B)
- KLF10 (KLF transcription factor 10)
- MAP1B (microtubule associated protein 1B)
- MED17 (mediator complex subunit 17)
- MYBL1 (MYB proto-oncogene like 1)
- PFN2 (profilin 2)
- PHETA2 (PH domain containing endocytic trafficking adaptor 2)
- PLS1 (plastin 1)
- PPP4R3B (protein phosphatase 4 regulatory subunit 3B)
- PTEN (phosphatase and tensin homolog)
- PTPN4 (protein tyrosine phosphatase non-receptor type 4)
- RASD1 (ras related dexamethasone induced 1)
- RASSF3 (Ras association domain family member 3)
- RAVER2 (ribonucleoprotein, PTB binding 2)
- RUFY2 (RUN and FYVE domain containing 2)
- SFMBT1 (Scm like with four mbt domains 1)
- SHOC2 (SHOC2 leucine rich repeat scaffold protein)
- SNX5 (sorting nexin 5)
- SUGP2 (SURP and G-patch domain containing 2)
- TLN1 (talin 1)
- UBE3A (ubiquitin protein ligase E3A)
- ZBTB4 (zinc finger and BTB domain containing 4)
- ZNF19 (zinc finger protein 19)
- ZNF514 (zinc finger protein 514)
- ZXDB (zinc finger X-linked duplicated B)
